A human gene variant entry

Variations
mutations; OmimVar: 614168

Networks
Citrate cycle and pyruvate metabolism (nt06031)

Diseases
Phosphoenolpyruvate carboxykinase deficiency (H02520)

This variant is PCK1 deficiency.
KEGG variant 5105v1, Homo sapiens
Type: Loss of function
Gene: PCK1  phosphoenolpyruvate carboxykinase 1

References
Adams DR et al. Three rare diseases in one Sib pair: RAI1, PCK1, GRIN2B mutations associated with Smith-Magenis Syndrome, cytosolic PEPCK deficiency and NMDA receptor glutamate  insensitivity. Mol Genet Metab 113:161-70 (2014) doi:10.1016/j.ymgme.2014.04.001
